Reaction: CoA-cholest-4-en-3-one C3 side chain (MNXM1092701) + acetyl-CoA (MNXM1104266) = CoA-22-one-cholest-4-en-3-one C5 side chain (MNXM1093473) + CoA (MNXM727276)
Not balanced or not checked.
Compounds:
- CoA-cholest-4-en-3-one C3 side chain (MNXM1092701; biggM:cholc3coa)
- acetyl-CoA (MNXM1104266; chebi:57288), C23H34N7O17P3S, charge -4, SMILES CC(=O)SCCNC(=O)CCNC(=O)[C@H](O)C(C)(C)COP(=O)([O-])OP(=O)([O-])OC[C@H]1O[C@@H](N2C=NC3=C2N=CN=C3N)[C@H](O)[C@@H]1OP(=O)([O-])[O-]
- CoA-22-one-cholest-4-en-3-one C5 side chain (MNXM1093473; biggM:ocholc5coa)
- CoA (MNXM727276; chebi:57287), C21H32N7O16P3S, charge -4, SMILES CC(C)(COP(=O)([O-])OP(=O)([O-])OC[C@H]1O[C@@H](N2C=NC3=C2N=CN=C3N)[C@H](O)[C@@H]1OP(=O)([O-])[O-])[C@@H](O)C(=O)NCCC(=O)NCCS

The same reaction in each source database:
- BiGG: Acetyl-CoA + CoA-cholest-4-en-3-one C3 side chain = Coenzyme A + CoA-22-one-cholest-4-en-3-one C5 side chain

Names: MNXR22325

Source identifiers: BiGG FADE52
MetaNetX MNXR157282
